Transcription factor: LITAF (lipopolysaccharide induced TNF factor)
Organism: Homo sapiens
Source: CollecTRI
Content: signed transcription factor to target gene interactions collected from curated and text-mined resources

Activated targets (2):
- TNF (tumor necrosis factor): ExTRI, NTNU curated; PMID 10200294, 11708771, 12177065, 12655064, 16804395, 16872372, 17283168, 21980379, 22138218
- TNFSF15 (TNF superfamily member 15): GEREDB, GOA; PMID 16466659, 21217782

Repressed targets (1):
- CCL2 (C-C motif chemokine ligand 2): GEREDB; PMID 12355436

Targets with no sign in the literature, counted as activated by default (23):
- MAFG (MAF bZIP transcription factor G): ExTRI; PMID 16738329
- TP53 (tumor protein p53): ExTRI; PMID 10321740
- ACHE (acetylcholinesterase (Yt blood group)): ExTRI; PMID 2545919
- MYD88 (MYD88 innate immune signal transduction adaptor): ExTRI; PMID 16954198
- MAPK1 (mitogen-activated protein kinase 1): ExTRI; PMID 17050671
- LITAF (lipopolysaccharide induced TNF factor): ExTRI; PMID 16954198, 21836606, 23795761
- VEGFA (vascular endothelial growth factor A): ExTRI, NTNU curated; PMID 23414097
- GAP43 (growth associated protein 43): ExTRI; PMID 8816493
- HSPA5 (heat shock protein family A (Hsp70) member 5): ExTRI; PMID 8576245
- MCAT (malonyl-CoA-acyl carrier protein transacylase): ExTRI; PMID 22353467
- BRAF (B-Raf proto-oncogene, serine/threonine kinase): ExTRI; PMID 17050671
- H2AC19 (H2A clustered histone 19): ExTRI; PMID 8645173
- MLANA (melan-A): ExTRI; PMID 17050671
- PIK3R1 (phosphoinositide-3-kinase regulatory subunit 1): ExTRI; PMID 10321740
- GADD45A (growth arrest and DNA damage inducible alpha): ExTRI; PMID 15735726
- MAPK14 (mitogen-activated protein kinase 14): ExTRI; PMID 16954198
- APOA2 (apolipoprotein A2): ExTRI; PMID 17431031
- MDM2 (MDM2 proto-oncogene): ExTRI; PMID 10321740
- FGF10 (fibroblast growth factor 10): ExTRI; PMID 12490567
- CXCL12 (C-X-C motif chemokine ligand 12): GEREDB; PMID 12914755
- FURIN (furin, paired basic amino acid cleaving enzyme): ExTRI; PMID 21750152
- MRPL41 (mitochondrial ribosomal protein L41): ExTRI; PMID 10321740
- KRT8 (keratin 8): ExTRI; PMID 9234700
